SAP30BP
Organism: Homo sapiens
Identifier: Q9UHR5
Protein name: SAP30-binding protein

Regulation collected from pathway and interaction resources:
1. AR (Androgen receptor) regulates transcription of SAP30BP [HTRIdb; PMID 20610535]
2. Binding partners, no direction known: CCNL1 [HINT, HuRI, IntAct; PMID 33961781, 32296183]; FHL3 [HuRI, IntAct; PMID 25416956, 32296183]; OGT [HINT, HuRI; PMID 32994395]; PUF60 [HINT, HPRD, IntAct, Lit-BM-17, SPIKE; PMID 18255255, 16189514, 21516116, 22365833, 25416956, 32814053]; SUPT5H [HPRD, SPIKE; PMID 16169070]

Intercellular roles and location: intracellular